# C1d-C2c:O1a-*:C1a+C1a+C1y-C1a+C1a+C2b; C1x-C2b:*-*:C1x+C1z-C1b+C2c; C1y-C2b:C1y-*:C1d+C1x-C2c+C1b; C1y-C2b:C1y-*:C1x+C1z-C1b+C2c; C1y-C2b:C1z-*:C1x+C1z-C1b+C2c; C1y-C2b:C1z-*:C1x+C1z-C1b+C2c; C1y-C2b:C1z-*:C1x+C1z-C1b+C2c; C1z-C2c:C1y-*:C1a+C1a+C1x-C1a+C1a+C2b; C1z-C2c:C1y-*:C1a+C1x+C1y-C1a+C1b+C2b; C1z-C2c:C1y-*:C1a+C1x+C1y-C1a+C1b+C2b; C1z-C2c:C1z-*:C1a+C1x+C1y-C1a+C1b+C2b; C1z-C2c:C1z-*:C1a+C1x+C1y-C1a+C1b+C2b
KEGG reaction class RC01850 (atom-type changes at the reaction centre, the different atoms and the matched atoms)

Substrate-product pairs
- Squalene / Diplopterol

Reactions
- Squalene + H2O <=> Diplopterol (R07323)

Pathways
- Sesquiterpenoid and triterpenoid biosynthesis (rn00909)
- Biosynthesis of secondary metabolites (rn01110)

Orthologs
- squalene-hopene/tetraprenyl-beta-curcumene cyclase [EC:5.4.99.17 4.2.1.129] (K06045)
